ADP-L-glycero-beta-D-manno-heptose biosynthesis in Cupriavidus taiwanensis (strain DSM 17343 / BCRC 17206 / CCUG 44338 / CIP 107171 / LMG 19424 / R1) (Ralstonia taiwanensis (strain LMG 19424))

Class: Nucleotide-sugar biosynthesis

Sub-pathway: ADP-L-glycero-beta-D-manno-heptose from D-glycero-beta-D-manno-heptose 7-phosphate
Step 4 of 4: ADP-L-glycero-D-manno-heptose-6-epimerase, gene hldD (RALTA_A0785), UniProt B3R3C0, EC 5.1.3.20
  ADP-D-glycero-beta-D-manno-heptose = ADP-L-glycero-beta-D-manno-heptose [RHEA:17577]
  Cofactors: NADP(+)
  Function: Catalyzes the interconversion between ADP-D-glycero-beta-D-manno-heptose and ADP-L-glycero-beta-D-manno-heptose via an epimerization at carbon 6 of the heptose.
  Evidence for the pathway: by sequence model
